# TSC22D1 (TSC22 domain family member 1)

Organism: Homo sapiens
Source: CollecTRI
Content: signed transcription factor to target gene interactions collected from curated and text-mined resources

Activated targets (2):
- NPPC (natriuretic peptide C): GOA, SIGNOR; PMID 9022669
- CNP (2',3'-cyclic nucleotide 3' phosphodiesterase): ExTRI, TRRUST; PMID 20802130, 9022669

Targets with no sign in the literature, counted as activated by default (6):
- CDKN1A (cyclin dependent kinase inhibitor 1A): ExTRI; PMID 12468551
- COL1A2 (collagen type I alpha 2 chain): ExTRI; PMID 20713358
- PTEN (phosphatase and tensin homolog): ExTRI; PMID 19648120
- SRPRA (SRP receptor subunit alpha): ExTRI; PMID 9458104
- TSC2 (TSC complex subunit 2): ExTRI; PMID 14612383
- TSC22D1 (TSC22 domain family member 1): ExTRI; PMID 12767908
